Comparative genomic analysis of Lacticaseibacillus paracasei SMN-LBK from koumiss
Comparative genomic analysis of Lacticaseibacillus paracasei SMN-LBK from koumiss. Jianghan Wang, et al. Front Microbiol. 2022;13:1042117. PMC9622802, F4

Overview of proposed pathways present in L. paracasei SMN-LBK. Pink arrows represent the homolactic fermentation pathway. Orange arrows represent the heterolactic fermentation pathways. Green arrows represent the incomplete citrate metabolism pathways. Blue arrows represent the proteolysis and amino acid metabolism pathways. Blue squares embedded in the membrane represent PTSs and ABC transporters. Gray dashed arrows represent the absence of this pathway. Gray dashed boxes represent other metabolic pathways.
